Pathway figure: CaMKK2 is a signaling hub for multiple signal transduction pathways
Paper: CaMKK2: bridging the gap between Ca2+ signaling and energy-sensing. Ian Salt, et al. Essays Biochem. 2024 Nov;68(3). PMC11576191, F3
Text mining of the figure suggests these Homo sapiens genes: YWHAQ, S100A1, S100B, S100G, S100P, S100Z, HRNR, S100A10, S100A11, S100A12, S100A13, S100A14, S100A16, S100A2, S100A3, S100A4, S100A5, S100A6, S100A7, S100A7A, S100A8, S100A9, TCHHL1, CAMKK2, PRKAR1A, PRKAR1B, PRKAR2A, PRKAR2B, PRKACA, PRKACB, PRKACG, GSK3A, GSK3B, CDK5, PRKAA1, PRKAA2, PRKAB1, PRKAB2, PRKAG1, PRKAG2, PRKAG3

Caption: The domain structure of human CaMKK2 showing the positions of the regulatory phosphorylation sites. Autophosphorylation of Thr85 and Thr486 enhance CaMKK2 activity. In the S3-node, phosphorylation of Ser137 by CDK5 primes CaMKK2 for subsequent phosphorylation on Ser133 and Ser129 by GSK3, which decreases CaMKK2 activity. Phosphorylation of Ser100, Ser495 and Ser511 by PKA blocks CaMKK2 activation by Ca2+-calmodulin, and promotes the binding of 14-3-3 adaptor proteins, which keep CaMKK2 in an inactive state
